Regulated operon: ywoF
Species: Bacillus subtilis 168
Database: DBTBS 4.1

Genes
Genes Synonyms Direction Genome position Function COG ID
ywoF
- 3750768..3752174

 

Operon evidence: Genome analysis; downstream genes are on the opposite strand
Reference: Presecan E, et al. (1997), Genbank Z82987

Promoters

No Data

Terminator

Terminator sequence Absolute position Position from stop codon Free energy [kcal/mol] Downstream of
TATAAGCGGCGTTCTCTCGTTCAACCGAGAGGGCGCCGTGTTTTAATGGAAAAAA
     >>>>>>>>>>>>>>      <<<<<<<<<<<<<<
3750725..3750758
10..43
-27.9
ywoF
